Pathway figure: Model for RNAi-independent functions of Ago1 and Dcr1
Paper: Ago1 and Dcr1, Two Core Components of the RNA Interference Pathway, Functionally Diverge from Rdp1 in Regulating Cell Cycle Events in Schizosaccharomyces pombe. Jon B. Carmichael, et al. Mol Biol Cell. 2004 Mar;15(3):1425-1435. PMC363162, Figure 7
Possible Homo sapiens genes, matched automatically to the figure's text: TNFRSF10C, SCPEP1, POLD1, AGO1

Caption: Model for RNAi-independent functions of Ago1 and Dcr1. The right side of the model depicts the classical RNAi pathway in which Rdp1 is required for production/amplification of centromere-derived double-strand transcripts (cenH) that serve as substrates for Dcr1. The resulting siRNAs are incorporated into Ago1-containing RISCs that facilitate heterochromatin formation, an event that is required for attachment of mitotic spindles to kinetochores and subsequent orderly chromosome segregation. The left side of the model depicts a pathway in which Dcr1 and Ago1 in response to genotoxic insults such as DNA damage or HU, mediate downstream events that lead to inhibitory phosphorylation of Cdc2. This process is proposed to be independent of siRNAs and Rdp1.
